A lipid-related gene of Macaca mulatta (LIPID MAPS Proteome Database).

KEGG pathways: Chemical carcinogenesis; Metabolic pathways; Retinol metabolism; Serotonergic synapse
GO function: heme binding (IEA); iron ion binding (IEA); monooxygenase activity (IEA); oxidoreductase activity, acting on paired donors, with incorporation or reduction of molecular oxygen (IEA)
Domains: Cytochrome P450; Cytochrome P450, E-class, group I; Cytochrome P450, conserved site

Together, these records describe CYP2C18, cytochrome P450, family 2, subfamily C, polypeptide 18 (Macaca mulatta).